DNM1 (Homo sapiens): relations recorded in PhosphoSitePlus

DNM1 has its phosphorylation controlled by CDK5 [PMID 17376771, 19651622, 20071362, 20363803, 22617229, 23312004 and 1 more]; DYRK1A [PMID 15287745, 17376771, 23312004]; PRKCA [PMID 17376771, 18088087, 19605734, 19651622, 20071362, 20363803 and 8 more].